Relations of Homo sapiens GSTP1 in KEGG, through Pathway Commons
The pairs below are inferred automatically from reactions and complexes. Any citations are for those, not for the pair itself.

GSTP1 catalyses a step that follows the step catalysed by GLO1; HAGH.
GSTP1 catalyses a step that precedes the step catalysed by GLO1.